Reaction: Coenzyme A + 2,6-Dimethyl-5-methylene-3-oxo-heptanoyl-CoA <-> Propanoyl-CoA + 3-Isopropylbut-3-enoyl-CoA (SABIO-RK)